Ifrd2, Ifrd1 mouse PMID:37603466
Organism: Mus musculus
Type: Gene Ontology causal activity model
Gene products: Dlk1, Ifrd1, Ifrd2

Activities in causal order:
1. activity of Ifrd2 [mutant phenotype: PMID 37603466]
   is causally upstream of or within fat cell differentiation [mutant phenotype: PMID 37603466]

2. activity of Ifrd1 [mutant phenotype: PMID 37603466]
   is causally upstream of or within fat cell differentiation [mutant phenotype: PMID 37603466]

3. activity of Ifrd1 [mutant phenotype: PMID 37603466]
   is causally upstream of or within step 4 (regulation of transcription by RNA polymerase II) [mutant phenotype: PMID 37603466]

4. regulation of transcription by RNA polymerase II
   input: Dlk1 [PMID 37603466]

5. activity of Ifrd2 [mutant phenotype: PMID 37603466]
   is causally upstream of or within step 6 (regulation of translation) [mutant phenotype: PMID 37603466]

6. regulation of translation
   input: Dlk1 [PMID 37603466]

7. activity of Ifrd2 [mutant phenotype: PMID 37603466]
   is causally upstream of or within adipose tissue development [mutant phenotype: PMID 37603466]

8. activity of Ifrd1 [mutant phenotype: PMID 37603466]
   is causally upstream of or within adipose tissue development [mutant phenotype: PMID 37603466]

9. activity of Ifrd2 [mutant phenotype: PMID 37603466]
   is causally upstream of or within Wnt signaling pathway [mutant phenotype: PMID 37603466]

10. activity of Ifrd1 [mutant phenotype: PMID 37603466]
   is causally upstream of or within Wnt signaling pathway [mutant phenotype: PMID 37603466]